Organism: Arabidopsis thaliana
Source: PlantGSEA

Genes (50):
- ABS2 (AP2/B3-like transcriptional factor family protein)
- Rap2.6L (uncharacterized protein)
- NAP (NAC-like, activated by AP3/PI)
- AT2G36340 (DNA-binding storekeeper protein-related transcriptional regulator)
- FBH4 (basic helix-loop-helix (bHLH) DNA-binding superfamily protein)
- TRFL6 (TRF-like 6)
- HB-12 (homeobox 12)
- AT1G73950 (Transmembrane Fragile-X-F-associated protein)
- PIF3 (phytochrome interacting factor 3)
- WRKY75 (WRKY DNA-binding protein 75)
- NAC019 (NAC domain containing protein 19)
- WRKY26 (WRKY DNA-binding protein 26)
- AT5G55970 (RING/U-box superfamily protein)
- AT3G24120 (Homeodomain-like superfamily protein)
- NAC3 (NAC domain containing protein 3)
- BLH1 (BEL1-like homeodomain 1)
- AT5G52660 (Homeodomain-like superfamily protein)
- CRF7 (Integrase-type DNA-binding superfamily protein)
- TGA1 (bZIP transcription factor family protein)
- AT2G01060 (myb-like HTH transcriptional regulator family protein)
- MYB59 (myb domain protein 59)
- WRKY45 (WRKY DNA-binding protein 45)
- AIRP1 (RING/U-box superfamily protein)
- AT5G08750 (RING/FYVE/PHD zinc finger superfamily protein)
- ABF2 (abscisic acid responsive elements-binding factor 2)
- GT-1 (Homeodomain-like superfamily protein)
- HB-7
- AT1G68070 (Zinc finger, C3HC4 type (RING finger) family protein)
- NAC047 (NAC domain containing protein 47)
- ABF4 (ABRE binding factor 4)
- AT1G36060 (Integrase-type DNA-binding superfamily protein)
- NAC089 (NAC domain containing protein 89)
- AT3G10810 (zinc finger (C3HC4-type RING finger) family protein)
- IBH1 (ILI1 binding bHLH 1)
- BPC4 (basic pentacysteine 4)
- CDF2 (cycling DOF factor 2)
- LHY (Homeodomain-like superfamily protein)
- AT5G38895 (RING/U-box superfamily protein)
- MYB3 (myb domain protein 3)
- AT5G47610 (RING/U-box superfamily protein)
- ABF3 (abscisic acid responsive elements-binding factor 3)
- WRKY4 (WRKY DNA-binding protein 4)
- AT1G76590 (PLATZ transcription factor family protein)
- NAC6 (NAC domain containing protein 6)
- RD26 (NAC (No Apical Meristem) domain transcriptional regulator superfamily protein)
- SCL3 (scarecrow-like 3)
- AT5G41350 (RING/U-box superfamily protein)
- HB-1
- WHY3 (ssDNA-binding transcriptional regulator)
- AT3G26730 (RING/U-box superfamily protein)

Gene set: ROMERO_TEV-AT/TEV_UP
Transcription factors and regulators, upregulated in TEV-at vs. TEV (TableS5 PubmedID:18545680)
Collection: Literature
